WBC11, ABC transporter G family member 11 (Arabidopsis thaliana)

Lipid-related gene in the LIPID MAPS Proteome Database (LMP009745). Gene ID 838363. UniProt Q8RXN0.

Synonyms: ABCG11; ARABIDOPSIS THALIANA WHITE-BROWN COMPLEX HOMOLOG PROTEIN 11; ATWBC11; COF1; CUTICULAR DEFECT AND ORGAN FUSION 1; DESPERADO; DSO; F2H15.7; F2H15_7; WBC11; white-brown complex homolog protein 11
Alternate names: ABC transporter G family member 11
Summary: Encodes a plasma membrane-localized ATP-binding cassette transporter, that is required for cutin transport to the extracellular matrix.
Disruption Phenotype: Bushy phenotype. Abnormal cuticle and pollen grain shapes, reduced levels of wax and cutin monomers, unusual lipidic cytoplasmatic inclusions in epidermal cells, inter-organ postgenital fusions, and altered morphology of trichomes and pavement cells. Highly susceptibility to salt and reduced root branching. {ECO:0000269 PubMed:14675439, ECO:0000269 PubMed:17727615, ECO:0000269 PubMed:17951461, ECO:0000269 PubMed:17971336, ECO:0000269 PubMed:17989085}.
Function: Required for the cuticle and pollen coat development by controlling cutin and maybe wax transport to the extracellular matrix. Involved in developmental plasticity and stress responses. {ECO:0000269 PubMed:14675439, ECO:0000269 PubMed:17727615, ECO:0000269 PubMed:17951461, ECO:0000269 PubMed:17971336, ECO:0000269 PubMed:17989085}.
Induction: By light, NaCl, abscisic acid (ABA), wounding, and glucose stresses. Repressed by H(2)O(2) and cytokinin. {ECO:0000269 PubMed:14730060, ECO:0000269 PubMed:17951461, ECO:0000269 PubMed:17989085}.
Similarity: Belongs to the ABC transporter superfamily. ABCG family. Eye pigment precursor importer (TC 3.A.1.204) subfamily. {ECO:0000305}.
Similarity: Contains 1 ABC transmembrane type-2 domain. {ECO:0000305}.
Similarity: Contains 1 ABC transporter domain. {ECO:0000255 PROSITE-ProRule:PRU00434}.
Subcellular Location: Cell membrane {ECO:0000269 PubMed:17727615, ECO:0000269 PubMed:17951461, ECO:0000269 PubMed:17971336, ECO:0000269 PubMed:17989085}; Multi-pass membrane protein {ECO:0000269 PubMed:17727615, ECO:0000269 PubMed:17951461, ECO:0000269 PubMed:17971336, ECO:0000269 PubMed:17989085}. Note=Localized in a polar manner in the epidermis side facing the extracellular matrix (cuticle).
Subunit: Homodimer. {ECO:0000305}.
Tissue Specificity: Expressed in seedlings, roots, stems, leaves, flowers, and siliques, mostly in epidermis, trichomes, vasculatures and developing tissues. {ECO:0000269 PubMed:14730060, ECO:0000269 PubMed:17727615, ECO:0000269 PubMed:17951461, ECO:0000269 PubMed:17989085}.
Reactome pathways: ABCA transporters in lipid homeostasis; ABC-family proteins mediated transport; Lipid digestion, mobilization, and transport; Trafficking of dietary sterols
GO function: ATPase activity (IEA); ATP binding (IEA); fatty acid transporter activity (TAS); protein homodimerization activity (IPI)
GO process: cotyledon vascular tissue pattern formation (IMP); cutin transport (IMP); fatty acid transport (TAS); response to abscisic acid (IDA); response to salt stress (IDA); response to wounding (IDA); stem vascular tissue pattern formation (IGI)
GO component: external side of plasma membrane (IDA); integral component of membrane (IEA); plasma membrane (IDA)
Domains: AAA+ ATPase domain; ABC transporter, conserved site; ABC-2 type transporter; ABC_transporter-like; P-loop containing nucleoside triphosphate hydrolase